Ortholog: formylmethanofuran--tetrahydromethanopterin N-formyltransferase
KEGG ortholog K00672
Symbol: ftr
EC: 2.3.1.101

## Reactions catalysed
* Formylmethanofuran + 5,6,7,8-Tetrahydromethanopterin <=> Methanofuran + 5-Formyl-5,6,7,8-tetrahydromethanopterin (R03390)

## Pathways
* Methane metabolism (map00680)
* Metabolic pathways (map01100)
* Microbial metabolism in diverse environments (map01120)
* Carbon metabolism (map01200)

## Modules
* Methanogenesis, CO2 => methane (M00567)

## Functional classification
* Enzymes > 2. Transferases > 2.3  Acyltransferases > 2.3.1  Transferring groups other than aminoacyl groups > 2.3.1.101  formylmethanofuran---tetrahydromethanopterin N-formyltransferase

## Cross-references
* COG: COG2037
* GO: 0030270

## References
* DiMarco AA et al. The formylmethanofuran:tetrahydromethanopterin formyltransferase from Methanobacterium thermoautotrophicum delta H. Nucleotide sequence and functional  expression of the cloned gene. J Biol Chem 265:472-6 (1990) PMID:2403564
* Nolling J et al. Cloning, sequencing, and growth phase-dependent transcription of the coenzyme F420-dependent N5,N10-methylenetetrahydromethanopterin reductase-encoding genes from Methanobacterium thermoautotrophicum delta H and Methanopyrus kandleri. J Bacteriol 177:7238-44 (1995) PMID:8522533
